Il17ra (MGI:MGI:107399)
Organism: Mus musculus
Type: Gene Ontology causal activity model

Annotated activities:
- Il17ra acts causally upstream of or within positive regulation of interleukin-13 production [mutant phenotype: PMID 18768888]
- Il17ra acts causally upstream of or within positive regulation of interleukin-5 production [mutant phenotype: PMID 18768888]
- Il17ra acts causally upstream of or within positive regulation of cytokine production involved in inflammatory response [genetic interaction: PMID 16785495]
- Il17ra acts causally upstream of or within positive regulation of inflammatory response [mutant phenotype: PMID 18768888]
Other statements:
- Il17ra (located in plasma membrane) [direct assay: PMID 17911633]